# Homocitrate synthase, mitochondrial (LYS21, UniProt Q12122)

Organism: Saccharomyces cerevisiae S288C
EC: 2.3.3.14

## Reactions catalysed
Acetyl-CoA + Water <=> Homocitric acid + Coenzyme A